MNXR202019: reaction in the MetaNetX namespace

Reaction: diphosphate (MNXM11) + peniprequinolone (MNXM1373507) = dimethylallyl diphosphate (MNXM132) + quinolinone B (MNXM1374162)
Mass and charge balanced.
Compounds:
- diphosphate (MNXM11; chebi:33019), HO7P2, charge -3, SMILES [H]OP(=O)([O-])OP(=O)([O-])[O-]
- peniprequinolone (MNXM1373507; chebi:181572), C22H25NO5, charge 0, SMILES COC1=CC=C([C@@]2(O)C3=C(C=CC(CC=C(C)C)=C3O)NC(=O)[C@@H]2OC)C=C1
- dimethylallyl diphosphate (MNXM132; chebi:57623), C5H9O7P2, charge -3, SMILES CC(C)=CCOP(=O)([O-])OP(=O)([O-])[O-]
- quinolinone B (MNXM1374162; chebi:182576), C17H17NO5, charge 0, SMILES COC1=CC=C([C@@]2(O)C3=C(C=CC=C3O)NC(=O)[C@@H]2OC)C=C1
EC numbers: 2.5.1

The same reaction in each source database:
- MetaCyc RXN-23346: quinolinone B + prenyl diphosphate => peniprequinolone + diphosphate
- Rhea 73999: quinolinone B + dimethylallyl diphosphate = peniprequinolone + diphosphate
